Type: protein
Organism: Homo sapiens

Targets:
1. [this protein] up-regulates the activity of TMC1 by binding. PMID 25114259
2. [this protein] up-regulates the activity of TMC2 by binding. PMID 25114259
3. [this protein] is a component of TIP-LINK complex (complex). PMID 23217710

Regulator: PCDH15
Identifier: Q96QU1
Protein name: Protocadherin-15